Pathway figure: Aspirin and the PI3K/AKT/mTOR pathway in endometrial cancer
Paper: Aspirin use and endometrial cancer risk and survival. Tsuyoshi Takiuchi, et al. Gynecol Oncol. ;148(1):222-232. PMC7531033, Fig. 5

Caption: Aspirin and the PI3K/AKT/mTOR pathway in endometrial cancer. The activation of RTK induced by adipokines leads to activation of the PI3K/AKT/mTOR pathway in endometrial cancer. The direct association between ER and RTK also stimulates the PI3K/AKT/mTOR pathway. The PIK3CA mutations activate the kinase activity of PI3K, which is antagonized by PTEN through its phosphatase function. Up-regulation of PI3K enhances COX-2 activity and PGE2synthesis in the setting of obesity. Thus, suppression of PGE2 production as would theoretically be achieved with use of aspirin, could be a promising strategy for the treatment of endometrial cancer. Dashed lines represent the suggested pathways in endometrial cancer. Abbreviations: RTK, receptor tyrosine kinase; PG, prostaglandin; COX, cyclooxygenase; PI3K, phosphatidylinositol 3-kinase; PIK3CA, phosphatidylinositol-4,5-bisphosphate 3-kinase catalytic subunit alpha; PIP2, phosphatidylinositol 4,5-bisphosphate; PIP3, phosphatidylinositol 3,4,5-trisphosphate; mTOR, mammalian target of rapamycin; TNF-α, tumor necrosis factor alpha; IL-6, interleukin-6; ER, estrogen receptor; and PTEN, phosphatase and tensin homolog.
